2-Amino-5-chloromuconate 6-semialdehyde
KEGG compound C20670

[Properties]
- Formula: C6H6ClNO3
- Exact mass: 175.0036
- Mol weight: 175.57

[Reactions]
- 2-Amino-5-chlorophenol + Oxygen <=> 2-Amino-5-chloromuconate 6-semialdehyde (R10521, EC 1.13.11.76)

[Cross-references]
- PubChem: 172232391
